alpha-linolenate metabolites biosynthesis
Source: HumanCyc, through Pathway Commons. Organism: Homo sapiens.
The pairs below are inferred automatically from reactions and complexes. Any citations are for those, not for the pair itself.

Relations between its molecules:
- alpha-linolenate is used to produce (9S,10E,12Z,15Z)-9-hydroperoxyoctadeca-10,12,15-trienoate, (9Z,11E,13S,15Z)-13-hydroperoxyoctadeca-9,11,15-trienoate, 12,13-DiHODE.
- glutathionate(1-) is used to produce glutathione disulfide(2-) [PMID 31912, 237878, 807573, 932033, 1569062, 2501828 and 29 more]; 13(S)-HOTrE(1-), 9-HOTrE(1-).
- (9Z,11E,13S,15Z)-13-hydroperoxyoctadeca-9,11,15-trienoate is used to produce 13(S)-HOTrE(1-), glutathione disulfide(2-).
- (9S,10E,12Z,15Z)-9-hydroperoxyoctadeca-10,12,15-trienoate is used to produce 9-HOTrE(1-), glutathione disulfide(2-).
- glutathionate(1-) reacts with (9S,10E,12Z,15Z)-9-hydroperoxyoctadeca-10,12,15-trienoate, (9Z,11E,13S,15Z)-13-hydroperoxyoctadeca-9,11,15-trienoate.

Genes (0): 
Small molecules (8): (9S,10E,12Z,15Z)-9-hydroperoxyoctadeca-10,12,15-trienoate; (9Z,11E,13S,15Z)-13-hydroperoxyoctadeca-9,11,15-trienoate; 12,13-DiHODE; 13(S)-HOTrE(1-); 9-HOTrE(1-); alpha-linolenate; glutathionate(1-); glutathione disulfide(2-)